# S-(hydroxymethyl)mycothiol dehydrogenase
KEGG ortholog K00153
EC: 1.1.1.306

Reactions catalysed
* S-(Hydroxymethyl)mycothiol + NAD+ <=> S-Formylmycothiol + NADH + H+ (R09129)
* S-(Hydroxymethyl)mycothiol + NAD+ + H2O <=> Formate + Mycothiol + NADH + H+ (R10301)

Functional classification
* KEGG Orthology (KO) > Not Included in Pathway or Brite > Unclassified: metabolism > Enzymes with EC numbers
* Enzymes > 1. Oxidoreductases > 1.1  Acting on the CH-OH group of donors > 1.1.1  With NAD+ or NADP+ as acceptor > 1.1.1.306  S-(hydroxymethyl)mycothiol dehydrogenase

Genes in model organisms
* Mycobacterium tuberculosis H37Rv: mscR

Cross-references
* COG: COG1062

References
* Misset-Smits M et al. Mycothiol, 1-O-(2'-[N-acetyl-L-cysteinyl]amido-2'-deoxy-alpha-D-glucopyranosyl)-D- myo-inositol, is the factor of NAD/factor-dependent formaldehyde dehydrogenase. FEBS Lett 409:221-2 (1997) PMID:9202149
* Norin A et al. Mycothiol-dependent formaldehyde dehydrogenase, a prokaryotic medium-chain dehydrogenase/reductase, phylogenetically links different eukaroytic alcohol dehydrogenases--primary structure, conformational modelling and functional correlations. Eur J Biochem 248:282-9 (1997) PMID:9346279
